Citronellols (cpd26735) in ModelSEED biochemistry

formula C10H20O, charge 0, mass 156.0; SMILES CC(C)=CCCC(C)CCO; InChIKey QMVPMAAFGQKVCJ-UHFFFAOYSA-N

Synonyms: 2,3-dihydrogeraniol; 2,6-dimethyl-2-octen-8-ol; 3,7-dimethyl-6-octen-1-ol; 3,7-dimethyloct-6-en-1-ol; DL-citronellol; Rhodinol; beta-citronellol; cephrol

MetaCyc Citronellols

Formed in:
- NADPH + H+ + Geraniol => NADP + Citronellols (rxn60076)
Consumed in:
- Acceptor + Citronellols <=> Citronellals + Donor-H2 (rxn22226, EC 1.1.99.-)